Pathway figure: Nitidine chloride induces caspase 3/GSDME-dependent pyroptosis by inhibting PI3K/Akt pathway in lung cancer
Paper: Nitidine chloride induces caspase 3/GSDME-dependent pyroptosis by inhibting PI3K/Akt pathway in lung cancer. Fei Yu, et al. Chin Med. 2022;17:115. PMC9524076, F8

Caption: Schematic diagram of the mechanism of NC-induced pyroptosis in LC cells
